Organism: Shigella sonnei (strain Ss046)

Sub-pathway: L-isoleucine from 2-oxobutanoate
Step 2 of 4: Ketol-acid reductoisomerase (NADP(+)), gene ilvC (SSON_3945), UniProt Q3YVJ0, EC 1.1.1.86
  (2R)-2,3-dihydroxy-3-methylbutanoate + NADP(+) = (2S)-2-acetolactate + NADPH + H(+) [RHEA:22068]
  (2R,3R)-2,3-dihydroxy-3-methylpentanoate + NADP(+) = (S)-2-ethyl-2-hydroxy-3-oxobutanoate + NADPH + H(+) [RHEA:13493]
  Cofactors: Mg(2+)
  Function: Involved in the biosynthesis of branched-chain amino acids (BCAA). Catalyzes an alkyl-migration followed by a ketol-acid reduction of (S)-2-acetolactate (S2AL) to yield (R)-2,3-dihydroxy-isovalerate. In the isomerase reaction, S2AL is rearranged via a Mg-dependent methyl migration to produce 3-hydroxy-3-methyl-2-ketobutyrate (HMKB). In the reductase reaction, this 2-ketoacid undergoes a metal-dependent reduction by NADPH to yield (R)-2,3-dihydroxy-isovalerate.
  Evidence for the pathway: by sequence model
Step 3 of 4: Dihydroxy-acid dehydratase, gene ilvD (SSON_3942), UniProt Q3YVJ3, EC 4.2.1.9
  (2R)-2,3-dihydroxy-3-methylbutanoate => 3-methyl-2-oxobutanoate + H2O [RHEA:24809]
  (2R,3R)-2,3-dihydroxy-3-methylpentanoate => (S)-3-methyl-2-oxopentanoate + H2O [RHEA:27694]
  Cofactors: [2Fe-2S] cluster, Mg(2+)
  Evidence for the pathway: by sequence model

Pathway: L-isoleucine biosynthesis (amino-acid biosynthesis) in Shigella sonnei (strain Ss046).
